ModelSEED biochemistry: compounds

alpha-Tubulin L-lysine (cpd12294): formula C7H14N3O2R2, charge 1, mass 173.0; SMILES *NC(=O)[C@H](CCCC[NH3+])NC(*)=O; synonyms [alpha-Tubulin]-L-lysine; KEGG C03318; reaction: Acetyl-CoA + alpha-Tubulin L-lysine <=> CoA + H+ + alpha-Tubulin N6-acetyl-L-lysine (rxn06616)
17alpha-Hydroxysteroid (cpd12296): formula C19H32O2, charge 0, mass 292.0; KEGG C03336; reaction: O2 + AH2 + Steroid <=> H2O + A + 17alpha-Hydroxysteroid (rxn06103)
Acyl-protein thiolester (cpd12299): formula C5H4N2O3R4S, charge 0, mass 176.0; reaction: ATP + Protein + Acid <=> PPi + AMP + Acyl-protein thiolester (rxn05997)
Blood group A substance (cpd12301): KEGG C03376
Blood group B substance (cpd12302): KEGG C03377
Coagulation Factor VIIa (cpd12303): KEGG C03378
Coagulation Factor XIIa (cpd12304): KEGG C03379
Complement component C2 (cpd12305): KEGG C03380
Complement component C4 (cpd12306): KEGG C03381
Complement receptor CR1 (cpd12307): KEGG C03382
DNA 6-methylaminopurine (cpd12308): formula C21H28N5O16P3R2, charge -4, mass 702.0; KEGG C03391; reaction: S-Adenosyl-L-methionine + DNA adenine <=> S-Adenosyl-homocysteine + H+ + DNA 6-methylaminopurine (rxn06285)
Gelatin chain alpha1(I) (cpd12309): KEGG C03396
Gelatin chain alpha2(I) (cpd12310): KEGG C03397
Glucosylated glycogenin (cpd12311): KEGG C03399
Glycoside of aldohexose (cpd12312): formula C6H11O6R, charge 0, mass 180.0; SMILES *O[C@@H]1O[C@H](CO)[C@@H](O)[C@H](O)[C@H]1O; KEGG C03400
Lactosylceramide sulfate (cpd12314): formula C31H55NO16RS, charge -1, mass 450.0; SMILES *C(=O)N[C@@H](CO[C@@H]1O[C@H](CO)[C@@H](O[C@@H]2O[C@H](CO)[C@H](O)[C@H](OS(=O)(=O)[O-])[C@H]2O)[C@H](O)[C@H]1O)[C@H](O)/C=C/CCCCCCCCCCCCC; synonyms 1-(3-O-sulfo-beta-D-galactosyl-(1->4)-beta-D-glucosyl)-N-acylsphingosine; 3-O-sulfo-beta-D-Galp-(1->4)-beta-D-Glcp-(1<->1')-Cer; 3-O-sulfo-beta-D-galactosyl-(1->4)-beta-D-glucosyl-(1->1)-ceramide; a lactosylceramide sulfate; KEGG C03405; MetaCyc Lactosylceramide-Sulfate
N-Acetyl-beta-endorphin (cpd12315): KEGG C03407
Polysulfate of charonin (cpd12317): KEGG C03426
Protein 5-hydroxylysine (cpd12318): formula C7H14N3O3R2, charge 1, mass 189.0; SMILES *NC(=O)[C@H](CC[C@@H](O)C[NH3+])NC(*)=O; KEGG C03429
beta-D-Fructofuranoside (cpd12319): formula C6H11O6R, charge 0, mass 180.0; SMILES *OC[C@@]1(O)O[C@H](CO)[C@@H](O)[C@@H]1O; KEGG C03437
beta-Lactam antibiotics (cpd12320): formula C6H2NO3R2S, charge -1, mass 170.0; SMILES *C1=C(C(=O)[O-])N2C(=O)C(*)C2S1; KEGG C03438
2''-Nucleotidylkanamycin (cpd12323): formula C23H47N4O17PR, charge 3, mass 679.0; SMILES *[C@@H]1O[C@H](COP(=O)([O-])O[C@H]2[C@@H](O[C@@H]3[C@@H](O)[C@H](O[C@H]4O[C@H](C[NH3+])[C@@H](O)[C@H](O)[C@H]4O)[C@@H]([NH3+])C[C@H]3[NH3+])O[C@H](CO)[C@@H](O)[C@@H]2[NH3+])[C@@H](O)[C@H]1O; KEGG C03456
2''-Nucleotidylsisomicin (cpd12324): formula C24H49N5O13PR, charge 4, mass 642.0; SMILES *[C@@H]1O[C@H](COP(=O)([O-])O[C@H]2[C@@H](O[C@@H]3[C@@H](O)[C@H](O[C@H]4OC(C[NH3+])=CC[C@H]4[NH3+])[C@@H]([NH3+])C[C@H]3[NH3+])OC[C@](C)(O)[C@@H]2[NH2+]C)[C@@H](O)[C@H]1O; KEGG C03457
3'-Phosphopolynucleotide (cpd12325): formula C15H22O19P3R3, charge -4, mass 603.0; KEGG C03463; reaction: H2O + 3'-Phosphopolynucleotide <=> Phosphate + Polynucleotide (rxn06142)
5'-Phosphopolynucleotide (cpd12326): formula C15H22O19P3R3, charge -4, mass 603.0; KEGG C03475; reaction: H2O + 5'-Phosphopolynucleotide <=> Phosphate + Polynucleotide (rxn06143)
Apyrimidinic site in DNA (cpd12327): KEGG C03484
Complement component C2a (cpd12328): KEGG C03488
Complement component C2b (cpd12329): KEGG C03489
Complement component C4a (cpd12330): KEGG C03490
Cyclic secondary alcohol (cpd12331): formula C7H13OR, charge 0, mass 114.0; synonyms Cyclic alcohol; KEGG C03491; reaction: Cyclic secondary alcohol + C15602 <=> Cyclic ketone + p-Hydroquinone (rxn16590)
Ester of phosphinic acid (cpd12332): formula O2PR, charge 0, mass 66.0; SMILES *OP=O; KEGG C03497
Ester of phosphonic acid (cpd12333): formula HO3PR, charge -1, mass 82.0; SMILES *O[PH](=O)[O-]; KEGG C03498
Fc fragment of human IgA (cpd12334): KEGG C03501
Monoterpenyl diphosphate (cpd12337): formula HO7P2R, charge -2, mass 176.0; SMILES *OP(=O)([O-])OP(=O)([O-])O; synonyms an isoprenoid diphosphate; an isoprenyl diphosphate; KEGG C03517; MetaCyc Isoprenoid-diphosphates, Isoprenyl-Diphosphates; reaction: H2O + Monoterpenyl diphosphate <=> PPi + H+ + Monoterpenol (rxn06295)
Peptide formylkynurenine (cpd12339): formula C12H11N3O4R2, charge 0, mass 263.0; SMILES *NC(=O)[C@H](CC(=O)c1ccccc1NC=O)NC(*)=O; KEGG C03529; reaction: O2 + Peptide tryptophan <=> Peptide formylkynurenine (rxn06561)
Peptidyl-L-lysyl-peptide (cpd12340): formula C16H25N7O7R5, charge 1, mass 430.0; KEGG C03530; reaction: H2O + O2 + Peptidyl-L-lysyl-peptide <=> NH3 + H2O2 + Peptidyl-allysyl-peptide (rxn06625)
Peptidyl-allysyl-peptide (cpd12341): formula C16H21N6O8R5, charge 0, mass 429.0; KEGG C03531; reaction: H2O + O2 + Peptidyl-L-lysyl-peptide <=> NH3 + H2O2 + Peptidyl-allysyl-peptide (rxn06625)
Picornavirus polyprotein (cpd12342): KEGG C03533
Polysulfate of cellulose (cpd12343): formula C6H8O11R2S2, charge -2, mass 324.0; KEGG C03535
[Xanthine dehydrogenase] (cpd12346): synonyms [Xanthine : NAD oxidoreductase]; KEGG C03544; reaction: Oxidized glutathione + [Xanthine dehydrogenase] <=> 2 GSH + [Xanthine oxidase] (rxn06564)
Complement component iC3b (cpd12350): KEGG C03603
Fab fragment of human IgA (cpd12351): KEGG C03610
Inactivated anaphylatoxin (cpd12352): KEGG C03613
L-Methionylaminoacyl-tRNA (cpd12353): formula C22H35N2O18P2R4S, charge -1, mass 712.0; KEGG C03617; reaction: H2O + N-Formyl-L-methionylaminoacyl-tRNA <=> Formate + L-Methionylaminoacyl-tRNA (rxn06631)
Neutral glycosphingolipid (cpd12356): KEGG C03627
Peptidylproline (omega=0) (cpd12358): formula C6H7NO2R2, charge 0, mass 142.0; SMILES *C(=O)[C@@H]1CCCN1C(*)=O; synonyms CPD-8625; a [protein]-L-proline (omega = 0); a peptidylproline (omega = 0); peptidylproline (omega = 0); peptidylproline (omega=0) residue; peptidylproline (omega=180) residue; KEGG C03633; MetaCyc CPD-8625; ChEBI 83833, 83834; reaction: Peptidylproline (omega=180) <=> Peptidylproline (omega=0) (rxn06633)
Protein N-ubiquityllysine (cpd12359): KEGG C03635; reaction: ATP + Ubiquitin + Protein lysine <=> PPi + AMP + Protein N-ubiquityllysine (rxn06516)
Protein N5-alkylglutamine (cpd12360): formula C6H8N3O3R3, charge 0, mass 173.0; SMILES *NC(=O)CC[C@H](NC(*)=O)C(=O)N*; KEGG C03636; reaction: Alkylamine + Protein glutamine <=> NH3 + Protein N5-alkylglutamine (rxn06546)
Protein serine D-xyloside (cpd12361): formula C9H14N2O7R2, charge 0, mass 264.0; SMILES *NC(=O)[C@H](CO[C@@H]1OC[C@@H](O)[C@H](O)[C@H]1O)NC(*)=O; KEGG C03637
[Tyrosine-3-monoxygenase] (cpd12363): KEGG C03643; reaction: ATP + [Tyrosine-3-monoxygenase] <=> ADP + Phospho-[tyrosine-3-monoxygenase] (rxn06635)
alpha-L-Arabinofuranoside (cpd12364): formula C5H9O5R, charge 0, mass 150.0; SMILES *O[C@@H]1O[C@@H](CO)[C@H](O)[C@H]1O; KEGG C03645
2-Hydroxydicarboxylic acid (cpd12367): formula C4H4O5, charge -2, mass 132.0; KEGG C03668
3-Carbamoyloxymethylcephem (cpd12368): formula C10H8N3O6R2S, charge -1, mass 300.0; SMILES *C(=O)N[C@]1(*)C(=O)N2C(C(=O)[O-])=C(COC(N)=O)CSC21; KEGG C03674; reaction: Carbamoylphosphate + 3-Hydroxymethyl ceph-3-em-4-carboxylate <=> Phosphate + 3-Carbamoyloxymethylcephem (rxn06636)
Alkane-alpha,omega-diamine (cpd12369): formula CH7N2, charge 1, mass 46.0; KEGG C03687; reaction: Acetyl-CoA + Alkane-alpha,omega-diamine <=> CoA + N-Acetyldiamine (rxn06523)
Lysosomal-enzyme D-mannose (cpd12373): formula C6H11O6R, charge 0, mass 180.0; SMILES *O[C@H]1O[C@H](CO)[C@@H](O)[C@H](O)[C@@H]1O; KEGG C03706; reaction: UDP-N-acetylglucosamine + Lysosomal-enzyme D-mannose <=> H+ + UMP + Lysosomal-enzyme N-acetyl-D-glucosaminyl-phospho-D-mannose (rxn06640)
Monoterpenol acetate ester (cpd12374): formula C2H3O2R, charge 0, mass 60.0; SMILES *OC(C)=O; KEGG C03707; reaction: Acetyl-CoA + Monoterpenol <=> CoA + Monoterpenol acetate ester (rxn06296)
Protein tyrosine-O-sulfate (cpd12377): formula C10H9N2O6R2S, charge -1, mass 287.0; SMILES *NC(=O)[C@H](Cc1ccc(OS(=O)(=O)[O-])cc1)NC(*)=O; KEGG C03721; reaction: 3-phosphoadenylylsulfate + Protein tyrosine <=> Adenosine 3-5-bisphosphate + H+ + Protein tyrosine-O-sulfate (rxn06183)
S-Alkyl-L-cysteine S-oxide (cpd12379): formula C3H6NO3RS, charge 0, mass 136.0; SMILES *S(=O)C[C@H]([NH3+])C(=O)[O-]; synonyms an S-alkyl-L-cysteine S-oxide; KEGG C03726; ChEBI 142409; reaction: S-Alkyl-L-cysteine S-oxide <=> Dehydroalanine + Alkyl sulfenate (rxn06517)
Single-stranded nucleotide (cpd12380): formula C15H21O22P4R3, charge -6, mass 682.0; KEGG C03730
4-Substituted phenylacetate (cpd12382): formula C8H6O2R, charge -1, mass 135.0; SMILES *c1ccc(CC(=O)[O-])cc1; KEGG C03768
6-Acetyl-beta-D-galactoside (cpd12383): formula C8H13O7R, charge 0, mass 222.0; SMILES *O[C@@H]1O[C@H](COC(C)=O)[C@H](O)[C@H](O)[C@H]1O; KEGG C03773; reaction: Acetyl-CoA + beta-D-Galactoside <=> CoA + 6-Acetyl-beta-D-galactoside (rxn06190)
Blood coagulation Factor Va (cpd12384): KEGG C03780
Complement subcomponent C1s (cpd12385): KEGG C03781
Deoxynucleoside diphosphate (cpd12386): formula C5H9O9P2R, charge -2, mass 276.0; SMILES *[C@H]1C[C@H](O)[C@@H](COP(=O)([O-])OP(=O)([O-])O)O1; KEGG C03786; reaction: ATP + H+ + Deoxynucleoside phosphate <=> ADP + Deoxynucleoside diphosphate (rxn06630)
Microsomal-membrane protein (cpd12387): formula C4H6N2O3R2, charge 0, mass 132.0; SMILES *NC(=O)[C@H](CO)NC(*)=O; KEGG C03788; reaction: PPi + Microsomal-membrane protein <=> Phosphate + H+ + O-Phospho-microsomal-membrane protein (rxn06645)
N-Acetyl-alpha-melanotropin (cpd12388): KEGG C03791
N-Acyl-D-mannosaminolactone (cpd12389): formula C7H10NO6R, charge 0, mass 205.0; SMILES *C(=O)N[C@@H]1C(=O)O[C@H](CO)[C@@H](O)[C@@H]1O; KEGG C03792; reaction: NAD + N-Acyl-D-mannosamine <=> NADH + H+ + N-Acyl-D-mannosaminolactone (rxn06207)
Peptidylproline (omega=180) (cpd12390): formula C6H7NO2R2, charge 0, mass 142.0; SMILES *C(=O)[C@@H]1CCCN1C(*)=O; synonyms CPD-8624; a [protein]-L-proline (omega = 180); a peptidylproline (omega = 180); peptidylproline (omega = 180); KEGG C03798; MetaCyc CPD-8624; reaction: Peptidylproline (omega=180) <=> Peptidylproline (omega=0) (rxn06633)
Protein S-methyl-L-cysteine (cpd12392): formula C5H8N2O2R2S, charge 0, mass 162.0; SMILES *NC(=O)[C@H](CSC)NC(*)=O; KEGG C03800; reaction: Protein L-cysteine + DNA containing 6-O-methylguanine <=> Protein S-methyl-L-cysteine + DNA containing guanine (rxn06647)
Pteroylpoly-gamma-glutamate (cpd12393): formula C29H29N9O12, charge -4, mass 695.0; KEGG C03801
Ribosomal-protein L-alanine (cpd12394): formula C3H8N2OR, charge 1, mass 88.0; SMILES *NC(=O)[C@H](C)[NH3+]; synonyms Ribosomal-protein N-terminal-L-alanine; KEGG C03803; reaction: Acetyl-CoA + Ribosomal-protein L-alanine <=> CoA + H+ + Ribosomal-protein N-acetyl-L-alanine (rxn06649)
[Tyrosine aminotransferase] (cpd12397): KEGG C03809
2-(2-Hydroxyacyl)sphingosine (cpd12401): formula C20H39NO4R, charge 1, mass 357.0; SMILES *C(=O)C(O)[NH2+]C(CO)C(O)/C=C/CCCCCCCCCCCCC; KEGG C03823; reaction: UDP-galactose + 2-(2-Hydroxyacyl)sphingosine <=> UDP + H+ + 1-(beta-D-Galactosyl)-2-(2-hydroxyacyl)sphingosine (rxn06653)
3-Hydroxymonocarboxylic acid (cpd12402): formula C3H4O3R, charge -1, mass 89.0; SMILES *C(O)CC(=O)[O-]; synonyms 3-hydroxy fatty acid; a 3-hydroxy fatty acid; KEGG C03834; ChEBI 84196; reaction: H2O2 + Higher fatty acid <=> H2O + H+ + 3-Hydroxymonocarboxylic acid (rxn52612)
6-Phospho-beta-D-galactoside (cpd12403): formula C6H10O9PR, charge -2, mass 259.0; SMILES *O[C@@H]1O[C@H](COP(=O)([O-])[O-])[C@H](O)[C@H](O)[C@H]1O; KEGG C03847; reaction: H2O + 6-Phospho-beta-D-galactoside <=> Alcohol + 6-Phospho-D-galactose (rxn06349)
Complement subcomponent C1s- (cpd12405): KEGG C03856